Slc25a24 (MGI:MGI:1917160)
Organism: Mus musculus
Type: Gene Ontology causal activity model

Other statements:
- Slc25a24 (located in mitochondrion (part of liver)) [direct assay: PMID 23344948]
- Slc25a24 (located in mitochondrion) [high throughput direct assay: PMID 18614015]